Pathway figure: Reactions involving MtmOIV
Paper: Crystallization and X-ray diffraction properties of Baeyer–Villiger monooxygenase MtmOIV from the mithramycin biosynthetic pathway in Streptomyces argillaceus             . Chenchen Wang, et al. Acta Crystallogr Sect F Struct Biol Cryst Commun. 2005 Nov 1;61(Pt 11):1023-1026. PMC1978135, F1
